Olfr317 (MGI:MGI:3030151)
Organism: Mus musculus
Type: Gene Ontology causal activity model

Annotated activities:
- Or2w3b acts causally upstream of or within sensory perception of smell [PMID 14611657]
- Or2w3b acts causally upstream of or within G protein-coupled receptor signaling pathway [PMID 14611657]
- Or2w3b has olfactory receptor activity [PMID 14611657]
Other statements:
- Or2w3b (located in membrane) [PMID 14611657]